mitochondrial import inner membrane translocase subunit TIM17
KEGG ortholog K17795
Symbol: TIM17

[Functional classification]
* KEGG Orthology (KO) > Brite Hierarchies > Protein families: genetic information processing > Mitochondrial biogenesis
* KEGG Orthology (KO) > Brite Hierarchies > Protein families: signaling and cellular processes > Transporters
* Mitochondrial biogenesis > Mitochondrial protein import machinery > Inner mambrane > TIM23 complex
* Transporters > Other transporters > Primary active transporters

[Genes in model organisms]
* Homo sapiens (human): TIMM17B, TIMM17A
* Mus musculus (house mouse): Timm17a, Timm17b
* Drosophila melanogaster (fruit fly): Tim17a1, Dmel_CG1158, Dmel_CG14666, Tim17b2, CG1724, Tim17b
* Caenorhabditis elegans (nematode): timm-17B.1
* Saccharomyces cerevisiae (budding yeast): TIM17
* Arabidopsis thaliana (thale cress): TIM17-1, TIM17-2
* Rattus norvegicus (rat): 120101524, Timm17b, Timm17a
* Danio rerio (zebrafish): timm17a, timm17b
* Schizosaccharomyces pombe (fission yeast): tim17
* Oryza sativa japonica (Japanese rice): 107278397, 4333113, 4343846

[Cross-references]
* COG: COG5596
* GO: 0015450
* TC: 3.A.8.1

[References]
* Popov-Celeketic D et al. Active remodelling of the TIM23 complex during translocation of preproteins into mitochondria. EMBO J 27:1469-80 (2008) doi:10.1038/emboj.2008.79
* Murcha MW et al. Identification, expression, and import of components 17 and 23 of the inner mitochondrial membrane translocase from Arabidopsis. Plant Physiol 131:1737-47 (2003) doi:10.1104/pp.102.016808
